Reaction: Diglyceride Braun prolipoprotein + 2-hexadecanoyl-sn-glycero-3-phospho-(1'-sn-glycerol) = Glyceryl Braun prolipoprotein + dipalmitoyl phosphatidylglycerol
Not balanced or not checked.
Compounds:
- Diglyceride Braun prolipoprotein (MNXM147466; biggM:diglyceride_prolpp)
- 2-hexadecanoyl-sn-glycero-3-phospho-(1'-sn-glycerol) (MNXM34740; slm:000046415), C22H44O9P, charge -1, SMILES CCCCCCCCCCCCCCCC(=O)O[C@H](CO)COP(=O)([O-])OC[C@@H](O)CO
- Glyceryl Braun prolipoprotein (MNXM147477; biggM:glyceryl_prolpp)
- dipalmitoyl phosphatidylglycerol (MNXM734041; chebi:60724), C38H75O10P, charge 0, SMILES CCCCCCCCCCCCCCCC(=O)OCC(COP(=O)(O)OCC(O)CO)OC(=O)CCCCCCCCCCCCCCC

The same reaction in each source database:
- BiGG: 2-Acyl-sn-glycero-3-phosphoglycerol (n-C16:0) + Diglyceride Braun prolipoprotein = Phosphatidylglycerol (dihexadecanoyl, n-C16:0) + Glyceryl Braun prolipoprotein

Names: O-acyl Transferase - murein

Source identifiers: BiGG PROLPPOATPG160
MetaNetX MNXR103196
